# glutharedoxin:arsenate oxidoreductase
KEGG reaction R05747

[Equation]
Arsenate ion + Glutaredoxin <=> Arsenite + Glutaredoxin disulfide

[Compounds]
Arsenite (C06697, AsO3)
Glutaredoxin (C07292)
Glutaredoxin disulfide (C07293)
Arsenate ion (C11215, AsO4)

[Enzymes]
1.97.1.6 Transferred to (EC 1.20.4.1)

[Cross-references]
RHEA: 22019
